# The Intracellular Chloride Channel (CLIC) Family (TC 1.A.12)

Transporter Classification Database family. Class 1: Channels/Pores; subclass 1.A: α-Type Channels. 11 transport systems.

1.A.12.1.1  Organellar chloride (anion selective) channel, p64 (outwardly rectifying) (437 aas and 1 TMS). CLIC5 was the first mitochondrial chloride channel to be identified in the inner mitochondrial membrane, while CLIC4 is located predominantly in the outer mitochondrial membrane. Gururaja Rao et al. 2020 discussed the intracellular chloride channels, their roles in pathologies, such as cardiovascular, cancer, and neurodegenerative diseases, and developments concerning their usage as theraputic targets in humans.
  Example: CLIC5 or p64 of Bos taurus [Animals]
  Substrates: chloride
  Protein: CLIC5 (P35526) - Chloride intracellular channel protein 5 - Bos taurus (Bovine) - 1 TMS - Golgi apparatus / Single-pass membrane protein
  PMIDs: 7686908, 10191309

1.A.12.1.2  Nuclear chloride channel-27, NCC27 or CLIC1 (Br- > Cl- > I-) (241 aas). CLIC1 has two charged residues, K37 and R29, in its single TMS which are important for the biophysical properties of the channel (Averaimo et al. 2013). A putative Lys37-Trp35 cation-pi interaction stabilizes the active dimeric form of the CLIC1 TMS in membranes (Peter et al. 2013). This channel may play a role in cancer (Peretti et al. 2014). A positively charged motif at the C-terminus of the single TMS enhances membrane partitioning and insertion via electrostatic contacts. It also functions as an electrostatic plug to anchor the TMS in membranes and is involved in orientating the TMS with respect to the cis and trans faces of the membrane (Peter et al. 2014). The CLIC1 protein accumulates in the circulating monocyte membrane during neurodegeneration (Carlini et al. 2020). The involvement of CLIC1 protein functions in physiological and in pathological conditions has been reviewed (Cianci and Verduci 2021).
  Example: CLIC1 or NCC27 of Homo sapiens [Animals]
  Substrates: chloride
  Protein: CLIC1 (O00299) - Chloride intracellular channel protein 1 - Homo sapiens (Human) - Nucleus / Single-pass membrane protein
  Structures: 1K0M, 1K0N, 1K0O, 1RK4, 3O3T, 3P8W, 3P90, 3QR6, 3SWL, 3TGZ, 3UVH, 4IQA, 4JZQ, 4K0G, 4K0N
  OMIM: 602872
  PMIDs: 9139710, 10191309, 10384126, 14656967, 14574404, 15489334, 11940526, 12681486, 18850721, 19413330, 19608861, 11551966, 14613939

1.A.12.1.3  Organellar chloride channel, CLIC-5A (251 aas; 2 TMSs; one of six homologous human genes) (95% identical to 1.A.12.1.1 but lacks the N-terminal 185 residues.) It associates with the cortical actin cytoskeleton (Berryman et al., 2004).
  Example: CLIC-5A of Homo sapiens (Q53G01) [Animals]
  Substrates: chloride
  Protein: CLIC5 (Q53G01) - Chloride intracellular channel 5 variant - Homo sapiens (Human) - Cell membrane / Multi-pass membrane protein
  PMIDs: 8125298, 9373149

1.A.12.1.4  Organellar chloride channel CLIC-6 (704 aas) [The C-terminal half (residues 400-704) resembles a CLIC channel; the N-terminal half (residues 104-356) resembles a repeated C-terminal region of the bovine Na+/Ca2+,K+ exchanger (TC #2.A.19.4.1) as well as several other bacterial and eukaryotic proteins]. AnimalsCLIC-6 of Homo sapiens (Q96NY7)
  Substrates: chloride
  Protein: CLIC6 (Q96NY7) - Chloride intracellular channel protein 6 - Homo sapiens (Human) - 1 TMS - Cytoplasm / Single-pass membrane protein
  PMIDs: 14597386, 12226712, 14702039, 10830953, 15489334

1.A.12.1.5  The Janus protein, CLIC2. The 3-D structure of its water soluble form has been determined at 1.8 Å resolution (Cromer et al., 2007). CLIC2 interacts with the skeletal ryanodine receptor (RyR1) and modulates its channel activity (Meng et al., 2009).
  Example: CLIC2 of Homo sapiens (O15247) [Animals]
  Substrates: chloride
  Protein: CLIC2 (O15247) - Chloride intracellular channel protein 2 - Homo sapiens (Human) - Cytoplasm / Single-pass membrane protein
  Structures: 2PER, 2R4V, 2R5G
  OMIM: 300138
  PMIDs: 9339381, 14702039, 15772651, 15489334, 12681486, 15147738, 15916532, 17945253, 18186468
  Pfam: PF00462

1.A.12.1.6  Chloride intracellular channel protein 4, CLIC4. Regulates the histamine H3 receptor (Maeda et al., 2008)) Discriminates poorly between anions and cations (Singh and Ashley, 2007). 76% identical to CLIC5; it may play a role in cancer (Peretti et al. 2014). CLIC5 was the first mitochondrial chloride channel to be identified in the inner mitochondrial membrane, while CLIC4 is located predominantly in the outer mitochondrial membrane. Gururaja Rao et al. 2020 discussed the intracellular chloride channels, their roles in pathologies, such as cardiovascular, cancer, and neurodegenerative diseases, and developments concerning their usage as theraputic targets in humans.
  Example: CLIC4 of Homo sapiens (Q9Y696) [Animals]
  Substrates: chloride
  Protein: CLIC4 (Q9Y696) - Chloride intracellular channel protein 4 - Homo sapiens (Human) - 1 TMS - Cytoplasm / Single-pass membrane protein
  Structures: 2AHE, 2D2Z, 3OQS
  OMIM: 606536
  PMIDs: 10070163, 10191309, 11230166, 15489334, 17200346, 17636002, 18302930, 19413330, 19608861, 16176272, 16581025

1.A.12.1.7  Intracellular Cl- channel-3 (CLIC3). The 3-d structure is known (3FY7). This protein is associated with pregnancy disorders (Murthi et al., 2012).
  Example: CLIC3 of Homo sapiens (O95833) [Animals]
  Substrates: chloride
  Protein: CLIC3 (O95833) - Chloride intracellular channel protein 3 - Homo sapiens (Human) - Nucleus
  Structures: 3FY7, 3KJY
  PMIDs: 15164053, 15489334, 9880541, 17027078, 20146363

1.A.12.2.1  The plant Cl- intracellular channel protein DHAR1 (glutathione dehydrogenase/dehydroascorbate reductase) (Elter et al., 2007)PlantsDHAR1 of Arabidopsis thaliana (NP_173387)
  Substrates: chloride
  Protein: DHAR1 (Q9FWR4) - Glutathione S-transferase DHAR1, mitochondrial - Arabidopsis thaliana (Mouse-ear cress) - Mitochondrion
  Structures: 5EL8, 5ELA, 5ELG
  PMIDs: 12077129, 11130712, 11910074, 14593172, 12954611, 15494554, 16055689, 16361320, 16262714, 16526091
  Pfam: PF00043, PF02798

1.A.12.2.2  Putative Glutathione S-transferase. Pore formation has not been demonstrated in prokaryotes.
  Example: Probable glutathione S-transferase of Leptospira interrogans [Spirochaetes]
  Substrates: chloride
  Protein: Q8F2Y8 - Glutathione transferase - Leptospira interrogans serogroup Icterohaemorrhagiae serovar Lai (strain 56601) - 1 TMS
  Structures: 3UBK, 3UBL

1.A.12.3.1  The bacterial CLIC homologue, stringent starvation protein A, SspA (212 aas; 0 TMSs) [N-terminal Trx domain; C-terminal glutathione S-transferase (GST) domain]. May be involved in acid (Hansen et al. 2005) and sodium ion tolerance (Wu et al. 2014).
  Example: Stringent starvation protein A of E. coli (P0ACA3) [Bacteria]
  Substrates: chloride, inorganic anion
  Protein: sspA (P0ACA3) - Stringent starvation protein A - Escherichia coli (strain K12) - Virion
  PMIDs: 3029697, 9278503, 16738553, 9298646, 8022275
  Pfam: PF00043, PF02798

1.A.12.3.2  Glutathione S-transferase, YfcF of 214 aas. Pore formation has not been demostrated.
  Example: YfcF of E. coli [Proteobacteria]
  Substrates: glutathione
  Protein: B7LBF5 - Putative enzyme - Escherichia coli (strain 55989 / EAEC)